iSSON_1240: Transport, Outer Membrane
Organism: Shigella sonnei Ss046
47 reactions and 25 genes.

1. 1,4-alpha-D-glucan transport via diffusion (extracellular to periplasm) irreversible, EC 2.4.1.161
   1,4-alpha-D-glucan [extracellular space] -> 1,4-alpha-D-glucan [periplasm]
   Genes: lamB [SSON_4214]

2. Aerobactin secretion (to extracellular)
   Aerobactin minus Fe3 [periplasm] + H+ [periplasm] -> Aerobactin minus Fe3 [extracellular space] + H+ [cytosol]

3. Adenosine transport via diffusion (extracellular to periplasm)
   Adenosine [extracellular space] <-> Adenosine [periplasm]
   Genes: tsx [SSON_0388]

4. Adenosylcobalimin transport via ton system (extermal)
   Adenosylcobalamin [extracellular space] + H+ [periplasm] -> Adenosylcobalamin [periplasm] + H+ [cytosol]
   Genes: btuB [SSON_4139] and (tonB [SSON_1914] and exbD [SSON_3148] and exbB [SSON_3149])

5. N-acetylneuraminate transport via diffusion (extracellular to periplasm)
   N-Acetylneuraminate [extracellular space] <-> N-Acetylneuraminate [periplasm]
   Genes: yjhA [SSON_4473] or ompF [SSON_0932] or ompC [SSON_2273]

6. Aerobactin transport via ton system (extracellular)
   Aerobactin [extracellular space] + H+ [periplasm] -> Aerobactin [periplasm] + H+ [cytosol]

7. Cobinamide transport via ton system (extermal)
   Cobinamide [extracellular space] + H+ [periplasm] -> Cobinamide [periplasm] + H+ [cytosol]
   Genes: btuB [SSON_4139] and (tonB [SSON_1914] and exbD [SSON_3148] and exbB [SSON_3149])

8. Cob(1)alamin transport via ton system (extermal)
   Cob(I)alamin [extracellular space] + H+ [periplasm] -> Cob(I)alamin [periplasm] + H+ [cytosol]
   Genes: btuB [SSON_4139] and (tonB [SSON_1914] and exbD [SSON_3148] and exbB [SSON_3149])

9. Chloramphenicol transport via TolC system
   Chloramphenicol [periplasm] + H+ [periplasm] -> Chloramphenicol [extracellular space] + H+ [cytosol]
   Genes: acrA [SSON_0450] and acrD [SSON_2550] and tolC [SSON_3173]

10. Coprogen transport via ton system (extracellular)
   Coprogen [extracellular space] + H+ [periplasm] -> Coprogen [periplasm] + H+ [cytosol]
   Genes: fhuE [SSON_1122] and (tonB [SSON_1914] and exbD [SSON_3148] and exbB [SSON_3149])

11. Deoxyadenosine transport via diffusion (extracellular to periplasm)
   Deoxyadenosine [extracellular space] <-> Deoxyadenosine [periplasm]
   Genes: tsx [SSON_0388]

12. Deoxycytidine transport via diffusion (extracellular to periplasm)
   Deoxycytidine [extracellular space] <-> Deoxycytidine [periplasm]
   Genes: tsx [SSON_0388]

13. Fatty acid (dodecanoate) transport via facilitated irreversible diffusion (extracellular to periplasm)
   Dodecanoate (n-C12:0) [extracellular space] -> Dodecanoate (n-C12:0) [periplasm]
   Genes: fadL [SSON_2400]

14. Doxorubicin transport via TolC system
   Doxorubicin [periplasm] + H+ [periplasm] -> Doxorubicin [extracellular space] + H+ [cytosol]
   Genes: acrA [SSON_0450] and acrD [SSON_2550] and tolC [SSON_3173]

15. Copper transport out via proton antiport
   Cu+ [cytosol] + H+ [extracellular space] -> Cu+ [extracellular space] + H+ [cytosol]
   Genes: ylcB [SSON_0523] and ylcC [SSON_0524] and ylcD [SSON_0525] and ybdE [SSON_0526]

16. Deoxyuridine transport via diffusion (extracellular to periplasm)
   Deoxyuridine [extracellular space] <-> Deoxyuridine [periplasm]
   Genes: tsx [SSON_0388]

17. Ferric-dicitrate transport via ton system (extracellular)
   Fe(III)dicitrate [extracellular space] + H+ [periplasm] -> Fe(III)dicitrate [periplasm] + H+ [cytosol]
   Genes: fecA [SSON_4463] and (tonB [SSON_1914] and exbD [SSON_3148] and exbB [SSON_3149])

18. Ferric 2,3-dihydroxybenzoylserine transport via ton system (extracellular)
   Ferric 2,3-dihydroxybenzoylserine [extracellular space] + H+ [periplasm] -> Ferric 2,3-dihydroxybenzoylserine [periplasm] + H+ [cytosol]
   Genes: (fiu and (tonB [SSON_1914] and exbD [SSON_3148] and exbB [SSON_3149])) or (cirA [SSON_2211] and (tonB [SSON_1914] and exbD [SSON_3148] and exbB [SSON_3149]))

19. Fe(III)hydroxamine transport via ton system (extracellular)
   Fe(III)hydroxamate [extracellular space] + H+ [periplasm] -> Fe(III)hydroxamate [periplasm] + H+ [cytosol]
   Genes: fhuA [SSON_0162] and (tonB [SSON_1914] and exbD [SSON_3148] and exbB [SSON_3149])

20. Ferrichrome transport via ton system (extracellular)
   Ferrichrome [extracellular space] + H+ [periplasm] -> Ferrichrome [periplasm] + H+ [cytosol]
   Genes: fhuA [SSON_0162] and (tonB [SSON_1914] and exbD [SSON_3148] and exbB [SSON_3149])

21. Fusidic acid transport via TolC system
   Fusidic acid [periplasm] + H+ [periplasm] -> Fusidic acid [extracellular space] + H+ [cytosol]
   Genes: acrA [SSON_0450] and acrD [SSON_2550] and tolC [SSON_3173]

22. Fe-enterobactin transport via ton system (extracellular)
   Fe-enterobactin [extracellular space] + H+ [periplasm] -> Fe-enterobactin [periplasm] + H+ [cytosol]
   Genes: fepA [SSON_0534] and (tonB [SSON_1914] and exbD [SSON_3148] and exbB [SSON_3149])

23. Ferroxamine transport via ton system (extracellular)
   Generic ferrioxamine-Fe-III [extracellular space] + H+ [periplasm] -> Generic ferrioxamine-Fe-III [periplasm] + H+ [cytosol]
   Genes: fhuA [SSON_0162] and (tonB [SSON_1914] and exbD [SSON_3148] and exbB [SSON_3149])

24. Glucose transport via diffusion (extracellular to periplasm)
   D-Glucose [extracellular space] -> D-Glucose [periplasm]
   Genes: lamB [SSON_4214]

25. Guanine transport via diffusion (extracellular to periplasm)
   Guanine [extracellular space] <-> Guanine [periplasm]
   Genes: tsx [SSON_0388]

26. Hexadecanoate transport via facilitated irreversible diffusion (extracellular to periplasm)
   Hexadecanoate (n-C16:0) [extracellular space] -> Hexadecanoate (n-C16:0) [periplasm]
   Genes: fadL [SSON_2400]

27. Hexadecenoate transport via facilitated irreversible diffusion (extracellular to periplasm)
   Hexadecenoate (n-C16:1) [extracellular space] -> Hexadecenoate (n-C16:1) [periplasm]
   Genes: fadL [SSON_2400]

28. Inosine transport via diffusion (extracellular to periplasm)
   Inosine [extracellular space] <-> Inosine [periplasm]
   Genes: tsx [SSON_0388]

29. Maltohexaose transport via diffusion (extracellular to periplasm) irreversible
   Maltohexaose [extracellular space] -> Maltohexaose [periplasm]
   Genes: lamB [SSON_4214]

30. MaltopentaoseMaltotriose transport via diffusion (extracellular to periplasm) irreversible
   Maltopentaose [extracellular space] -> Maltopentaose [periplasm]
   Genes: lamB [SSON_4214]

31. Maltotriose transport via diffusion (extracellular to periplasm) irreversible
   Maltotriose [extracellular space] -> Maltotriose [periplasm]
   Genes: lamB [SSON_4214]

32. MaltotetraoseMaltotriose transport via diffusion (extracellular to periplasm) irreversible
   Maltotetraose [extracellular space] -> Maltotetraose [periplasm]
   Genes: lamB [SSON_4214]

33. MaltoseMaltotriose transport via diffusion (extracellular to periplasm) irreversible
   Maltose [extracellular space] -> Maltose [periplasm]
   Genes: lamB [SSON_4214]

34. Minocycline transport via TolC system
   H+ [periplasm] + Minocycline [periplasm] -> H+ [cytosol] + Minocycline [extracellular space]
   Genes: acrA [SSON_0450] and acrD [SSON_2550] and tolC [SSON_3173]

35. Myo-inositol phosphate transport via diffusion (extracellular to periplasm)
   Myo-Inositol hexakisphosphate [extracellular space] -> Myo-Inositol hexakisphosphate [periplasm]

36. Octadecanoate transport via facilitated irreversible diffusion (extracellular to periplasm)
   Octadecanoate (n-C18:0) [extracellular space] -> Octadecanoate (n-C18:0) [periplasm]
   Genes: fadL [SSON_2400]

37. Octadecenoate (n-C18:1) transport via facilitated irreversible diffusion (extracellular to periplasm)
   Octadecenoate (n-C18:1) [extracellular space] -> Octadecenoate (n-C18:1) [periplasm]
   Genes: fadL [SSON_2400]

38. Protoheme transport irreversible out via diffusion (periplasm to extracellular)
   Protoheme [periplasm] -> Protoheme [extracellular space]

39. Tetradecanoate transport via facilitated irreversible diffusion (extracellular to periplasm)
   Tetradecanoate (n-C14:0) [extracellular space] -> Tetradecanoate (n-C14:0) [periplasm]
   Genes: fadL [SSON_2400]

40. Tetradecenoate transport via facilitated irreversible diffusion (extracellular to periplasm)
   Tetradecenoate (n-C14:1) [extracellular space] -> Tetradecenoate (n-C14:1) [periplasm]
   Genes: fadL [SSON_2400]

41. Tetracycline transport via TolC system
   H+ [periplasm] + Tetracycline [periplasm] -> H+ [cytosol] + Tetracycline [extracellular space]
   Genes: acrA [SSON_0450] and acrD [SSON_2550] and tolC [SSON_3173]

42. Uridine transport via diffusion (extracellular to periplasm)
   Uridine [extracellular space] <-> Uridine [periplasm]
   Genes: tsx [SSON_0388]

43. 4-hydroxyphenylacetate transport via diffusion (extracellular to periplasm)
   4-Hydroxyphenylacetate [extracellular space] <-> 4-Hydroxyphenylacetate [periplasm]
   Genes: phoE [SSON_0283] or ompF [SSON_0932] or SSON_1748 or ompC [SSON_2273]

44. Novobiocin transport via diffusion (extracellular to periplasm)
   Novobiocin [extracellular space] <-> Novobiocin [periplasm]
   Genes: none (spontaneous)

45. Novobiocin transport via TolC system
   H+ [periplasm] + Novobiocin [periplasm] -> H+ [cytosol] + Novobiocin [extracellular space]
   Genes: acrA [SSON_0450] and acrD [SSON_2550] and tolC [SSON_3173]

46. Rifampin transport via diffusion (extracellular to periplasm)
   Rifampin [extracellular space] <-> Rifampin [periplasm]
   Genes: none (spontaneous)

47. Rifampin transport via TolC system
   H+ [periplasm] + Rifampin [periplasm] -> H+ [cytosol] + Rifampin [extracellular space]
   Genes: acrA [SSON_0450] and acrD [SSON_2550] and tolC [SSON_3173]

Genes: lamB, tsx, btuB, tonB, exbD, exbB, yjhA, ompF, ompC, acrA, acrD, tolC, fhuE, fadL, ylcB, ylcC, ylcD, ybdE, fecA, fiu, cirA, fhuA, fepA, phoE, SSON_1748